Tyk2: innate immunity interactions
Curated in InnateDB. Organism: Mus musculus.

Elp2 physically interacts with Tyk2 (physical interaction). coimmunoprecipitation, myeloblast, myelocytic leukemia cell line, PMID 10954736
Il13ra1 interacts with Tyk2 (physical association). coimmunoprecipitation, PMID 10409622
Phosphorylation of Il13ra1 by Tyk2 (phosphorylation reaction; Tyk2 as enzyme, Il13ra1 as enzyme target). protein kinase assay, PMID 10409622
Socs1 interacts with Tyk2 (physical association; Socs1 dna). anti bait coimmunoprecipitation, epithelial cell, embryonic kidney cell line, PMID 21757742
Tyk2 physically interacts with Gnb2l1 (physical interaction). coimmunoprecipitation, pro-B cell, peripheral blood, PMID 15240704